One subsystem of OptFlux repository model iTZ479, a genome-scale metabolic model of Thermotoga maritima MSB8: 13 reactions and 12 genes.

- chorismate + L-Glutamine → Anthranilate + L-Glutamate + H+ + Pyruvate in the cytoplasm. anthranilate synthase (EC 4.1.3.27), encoded by TM_0141 or TM_0142.
- Anthranilate + 5-Phospho-alpha-D-ribose 1-diphosphate → Diphosphate + N-(5-Phospho-D-ribosyl)anthranilate in the cytoplasm. anthranilate phosphoribosyltransferase (EC 2.4.2.18), encoded by TM_0142 or TM_0141.
- N-(5-Phospho-D-ribosyl)anthranilate ⇌ 1-(2-Carboxyphenylamino)-1-deoxy-D-ribulose 5-phosphate in the cytoplasm. phosphoribosylanthranilate isomerase (EC 5.3.1.24), encoded by TM_0139.
- 1-(2-Carboxyphenylamino)-1-deoxy-D-ribulose 5-phosphate + H+ → C'-(3-Indolyl)-glycerol 3-phosphate + CO2 + H2O in the cytoplasm. indole-3-glycerol-phosphate synthase (EC 4.1.1.48), encoded by TM_0140.
- C'-(3-Indolyl)-glycerol 3-phosphate + L-Serine → Glyceraldehyde 3-phosphate + H2O + L-Tryptophan in the cytoplasm. tryptophan synthase (indoleglycerol phosphate), encoded by TM_0137 and TM_0138 and TM_0539.
- C'-(3-Indolyl)-glycerol 3-phosphate → Glyceraldehyde 3-phosphate + Indole in the cytoplasm. tryptophan synthase (indoleglycerol phosphate) (EC 4.1.2.8, 4.2.1.20), encoded by TM_0137.
- Indole + L-Serine → H2O + L-Tryptophan in the cytoplasm. tryptophan synthase (indole) (EC 4.2.1.122, 4.2.1.20), encoded by TM_0138 or TM_0539.
- 2-Oxoglutarate + L-Phenylalanine ⇌ L-Glutamate + Phenylpyruvate in the cytoplasm. phenylalanine transaminase (EC 2.6.1.1, 2.6.1.5, 2.6.1.57), encoded by TM_1040 or (TM_1698 or TM_1255).
- 2-Oxoglutarate + L-Tyrosine ⇌ 3-(4-Hydroxyphenyl)pyruvate + L-Glutamate in the cytoplasm. tyrosine transaminase (EC 2.6.1.1, 2.6.1.5, 2.6.1.57), encoded by TM_1040 or (TM_1698 or TM_1255).
- NAD+ + Prephenate ⇌ 3-(4-Hydroxyphenyl)pyruvate + CO2 + NADH in the cytoplasm. prephenate dehydrogenase reversible, encoded by TM_0344.
- H+ + Prephenate ⇌ CO2 + H2O + Phenylpyruvate in the cytoplasm. prephenate dehydratase, encoded by TM_0155.
- L-Arogenate → CO2 + H2O + L-Phenylalanine in the cytoplasm. L-Arogenate hydro-lyase (EC 4.2.1.51, 4.2.1.91), encoded by TM_0155.
- chorismate ⇌ Prephenate in the cytoplasm. chorismate mutase reversible, encoded by TM_0155.

Genes: TM_0142, TM_0141, TM_0155, TM_0140, TM_1040, TM_1698, TM_1255, TM_0344, TM_0139, TM_0137, TM_0138, TM_0539

Subsystem: Phenylalanine Tyrosine Tryptophan Biosynthesis